# YEATS2 (YEATS domain containing 2)

Organism: Homo sapiens
Source: CollecTRI2
Regulator class: transcription cofactor
Content: signed links from curated resources and from text mining of abstracts (ExTRI2); counts in brackets are statements of an increase or a decrease

Activated targets (1):
- MAP3K7 (mitogen-activated protein kinase kinase kinase 7): ExTRI2 (2 up, 0 down); PMID 34686948, 36610152
